Organism: Zymomonas mobilis subsp. mobilis (strain ATCC 31821 / ZM4 / CP4)

Sub-pathway: L-histidine from 5-phospho-alpha-D-ribose 1-diphosphate
Step 1 of 9: ATP phosphoribosyltransferase, gene hisG (ZMO1550), UniProt Q9RH04, EC 2.4.2.17
  1-(5-phospho-beta-D-ribosyl)-ATP + diphosphate = 5-phospho-alpha-D-ribose 1-diphosphate + ATP [RHEA:18473]
  Location: Cytoplasm
  Function: Catalyzes the condensation of ATP and 5-phosphoribose 1-diphosphate to form N'-(5'-phosphoribosyl)-ATP (PR-ATP). Has a crucial role in the pathway because the rate of histidine biosynthesis seems to be controlled primarily by regulation of HisG enzymatic activity (By similarity).
Step 2 of 9: Phosphoribosyl-ATP pyrophosphatase, gene hisE (ZMO1499), UniProt Q5NMD7, EC 3.6.1.31
  1-(5-phospho-beta-D-ribosyl)-ATP + H2O = 1-(5-phospho-beta-D-ribosyl)-5'-AMP + diphosphate + H(+) [RHEA:22828]
  Location: Cytoplasm
  Evidence for the pathway: by sequence model
Step 3 of 9: Phosphoribosyl-AMP cyclohydrolase, gene hisI (ZMO1178), UniProt Q9X3W1, EC 3.5.4.19
  1-(5-phospho-beta-D-ribosyl)-5'-AMP + H2O = 1-(5-phospho-beta-D-ribosyl)-5-[(5-phospho-beta-D-ribosylamino)methylideneamino]imidazole-4-carboxamide [RHEA:20049]
  Cofactors: Mg(2+), Zn(2+)
  Location: Cytoplasm
  Function: Catalyzes the hydrolysis of the adenine ring of phosphoribosyl-AMP.
  Evidence for the pathway: by sequence model
Step 4 of 9: 1-(5-phosphoribosyl)-5-[(5-phosphoribosylamino)methylideneamino] imidazole-4-carboxamide isomerase, gene hisA (ZMO1501), UniProt Q5NMD5, EC 5.3.1.16
  1-(5-phospho-beta-D-ribosyl)-5-[(5-phospho-beta-D-ribosylamino)methylideneamino]imidazole-4-carboxamide = 5-[(5-phospho-1-deoxy-D-ribulos-1-ylimino)methylamino]-1-(5-phospho-beta-D-ribosyl)imidazole-4-carboxamide [RHEA:15469]
  Location: Cytoplasm
  Evidence for the pathway: by sequence model
Step 5 of 9: Imidazole glycerol phosphate synthase subunit HisF, gene hisF (ZMO1500), UniProt Q5NMD6, EC 4.3.2.10
  5-[(5-phospho-1-deoxy-D-ribulos-1-ylimino)methylamino]-1-(5-phospho-beta-D-ribosyl)imidazole-4-carboxamide + L-glutamine = D-erythro-1-(imidazol-4-yl)glycerol 3-phosphate + 5-amino-1-(5-phospho-beta-D-ribosyl)imidazole-4-carboxamide + L-glutamate + H(+) [RHEA:24793]
  Location: Cytoplasm
  Evidence for the pathway: by sequence model
Step 5 of 9: Imidazole glycerol phosphate synthase subunit HisH, gene hisH (ZMO1502), UniProt Q5NMD4, EC 4.3.2.10, 3.5.1.2
  5-[(5-phospho-1-deoxy-D-ribulos-1-ylimino)methylamino]-1-(5-phospho-beta-D-ribosyl)imidazole-4-carboxamide + L-glutamine = D-erythro-1-(imidazol-4-yl)glycerol 3-phosphate + 5-amino-1-(5-phospho-beta-D-ribosyl)imidazole-4-carboxamide + L-glutamate + H(+) [RHEA:24793]
  L-glutamine + H2O = L-glutamate + NH4(+) [RHEA:15889]
  Location: Cytoplasm
  Evidence for the pathway: by sequence model
Step 6 of 9: Imidazoleglycerol-phosphate dehydratase, gene hisB (ZMO1503), UniProt Q5NMD3, EC 4.2.1.19
  D-erythro-1-(imidazol-4-yl)glycerol 3-phosphate = 3-(imidazol-4-yl)-2-oxopropyl phosphate + H2O [RHEA:11040]
  Location: Cytoplasm
  Evidence for the pathway: by sequence model
Step 7 of 9: Histidinol-phosphate aminotransferase, gene hisC (ZMO0421), UniProt P34037, EC 2.6.1.9
  L-histidinol phosphate + 2-oxoglutarate = 3-(imidazol-4-yl)-2-oxopropyl phosphate + L-glutamate [RHEA:23744] PMID:7883715
  Cofactors: pyridoxal 5'-phosphate
  Function: Catalyzes the conversion of imidazole acetol phosphate to histidinol phosphate. Can also transaminate aromatic amino acids and histidine in addition to histidinol phosphate.
  Evidence for the pathway: by sequence model
Step 9 of 9: Histidinol dehydrogenase, gene hisD (ZMO1551), UniProt Q9RH05, EC 1.1.1.23
  L-histidinol + 2 NAD(+) + H2O = L-histidine + 2 NADH + 3 H(+) [RHEA:20641]
  Cofactors: Zn(2+)
  Function: Catalyzes the sequential NAD-dependent oxidations of L-histidinol to L-histidinaldehyde and then to L-histidine.

Pathway: L-histidine biosynthesis (amino-acid biosynthesis) in Zymomonas mobilis subsp. mobilis (strain ATCC 31821 / ZM4 / CP4).
